GMP biosynthesis in Shewanella amazonensis (strain ATCC BAA-1098 / SB2B)

Class: Purine metabolism

Sub-pathway: GMP from XMP (L-Gln route)
Step 1 of 1: GMP synthase [glutamine-hydrolyzing], gene guaA (Sama_2358), UniProt A1S856, EC 6.3.5.2
  XMP + L-glutamine + ATP + H2O = GMP + L-glutamate + AMP + diphosphate + 2 H(+) [RHEA:11680]
  Evidence for the pathway: by sequence model
